Organism: Mus musculus
Source: CORUM
Purification: two hybrid
Reference: PMID 10381257

Subunits (2):
- Mtx1 (metaxin 1): Metaxin-1
- Mtx2 (metaxin 2): Metaxin-2 

Complex: Metaxin complex
Functions: protein transport; protein transporter activity; embryo development ending in seed dormancy; mitochondrial outer membrane
